# Klf5-Pias1 complex

Organism: Mus musculus
Source: CORUM
Purification: two hybrid;  anti tag coimmunoprecipitation
Reference: PMID 17178721

The authors demonstrate that Pias1 is a functional partner of Klf5 and enhances the ability of KLF5 to promote proliferation.

Subunits (2):
- Klf5 (Kruppel-like transcription factor 5): Krueppel-like factor 5
- Pias1 (protein inhibitor of activated STAT 1): E3 SUMO-protein ligase PIAS1 

Functions: positive regulation of transcription, DNA-templated; DNA binding; nucleus
